Relations of Homo sapiens LINC00494 in Comparative Toxicogenomics Database, through Pathway Commons

LINC00494 is affected by benzo[a]pyrene [PMID 27901495]; ozone [PMID 35835166].